# ST4B, sulfotransferase 4B (Arabidopsis thaliana)

Lipid-related gene in the LIPID MAPS Proteome Database (LMP010096). Gene ID 837902. UniProt Q9FX56.

Synonyms: ARABIDOPSIS THALIANA SULFOTRANSFERASE 4B; ATST4B; ST4B; sulfotransferase 4B; T6J4.16; T6J4_16
Alternate names: sulfotransferase 4B
EC Number: 2.8.2.-
Summary: Encodes a sulfotransferase. Unlike the related ST4A protein (At2g14920), in vitro experiements show that this enzyme does not act brassinosteroids. ST4B is expressed in the roots and transcript levels rise in response to cytokinin treatment.
Function: Sulfotransferase that utilizes 3'-phospho-5'-adenylyl sulfate (PAPS) as sulfonate donor. No activity with brassinosteroids. {ECO:0000269 PubMed:17039368}.
Induction: Up-regulated by trans-zeatin. {ECO:0000269 PubMed:17039368}.
Similarity: Belongs to the sulfotransferase 1 family. {ECO:0000305}.
Subcellular Location: Cytoplasm {ECO:0000250}.
Tissue Specificity: Expressed in seedlings and roots. {ECO:0000269 PubMed:17039368}.
BioCyc pathways: brassinosteroids inactivation
Reactome pathways: Biological oxidations; Cytosolic sulfonation of small molecules; Phase II conjugation
GO function: sulfotransferase activity (IEA)
GO process: response to cytokinin (IEP)
GO component: cytoplasm (IEA)
Domains: P-loop containing nucleoside triphosphate hydrolase; Sulfotransferase domain